Organism: Colwellia psychrerythraea (strain 34H / ATCC BAA-681) (Vibrio psychroerythus)

Sub-pathway: 3-deoxy-D-manno-octulosonate from D-ribulose 5-phosphate
Step 2 of 3: 2-dehydro-3-deoxyphosphooctonate aldolase, gene kdsA (CPS_3547), UniProt Q47Y99, EC 2.5.1.55
  D-arabinose 5-phosphate + phosphoenolpyruvate + H2O = 3-deoxy-alpha-D-manno-2-octulosonate-8-phosphate + phosphate [RHEA:14053]
  Location: Cytoplasm
  Evidence for the pathway: by sequence model

Pathway: 3-deoxy-D-manno-octulosonate biosynthesis (carbohydrate biosynthesis) in Colwellia psychrerythraea (strain 34H / ATCC BAA-681) (Vibrio psychroerythus).
